Reaction: CDPcholine + 1-Alkyl-2-acylglycerol <-> CMP + 1-Radyl-2-acyl-sn-glycero-3-phosphocholine (SABIO-RK)